CCR5
Organism: Homo sapiens
Identifier: P51681
Protein name: C-C chemokine receptor type 5

Regulation collected from pathway and interaction resources:
CCL5 (C-C motif chemokine 5) activates CCR5 [BioGRID, CellCall, CellChatDB, CellPhoneDB, CellTalkDB, DIP, DLRP, Fantom5, Guide2Pharma, HINT, HPMR, HPRD, ICELLNET, InnateDB, IntAct, KEGG, KEGG-MEDICUS, Lit-BM-17, REACH, Ramilowski2015, SIGNOR, SPIKE, STRING, Wang, connectomeDB2020, iTALK, scConnect; PMID 14637022, 10318947, 10477718, 11116158, 12964882, 16298345, 8663314, 9289016, 9790730, 10488147, 9207005, 9334377, 11449371, 23480650, 29619777, 34134983, 22633458, 12213786, 28381538, 10699158, 25923671, 38339310]
CCL3 (C-C motif chemokine 3) activates CCR5 [CellCall, CellChatDB, CellPhoneDB, CellTalkDB, DIP, DLRP, Fantom5, Guide2Pharma, HINT, HPMR, HPRD, ICELLNET, InnateDB, Ramilowski2015, SIGNOR, STRING, Wang, connectomeDB2020, iTALK, scConnect; PMID 10364178, 10477718, 11170631, 11700073, 11734558, 12964882, 16298345, 9790730, 9169459, 9334377, 9468473, 22633458, 23765404, 10699158, 15075201, 20219869]
CCL4 (C-C motif chemokine 4) activates CCR5 [CellCall, CellChatDB, CellPhoneDB, CellTalkDB, DIP, DLRP, Fantom5, Guide2Pharma, HINT, HPMR, HPRD, ICELLNET, InnateDB, KEGG, Kirouac2010, Lit-BM-17, Ramilowski2015, SIGNOR, SPIKE, Wang, connectomeDB2020, iTALK, scConnect; PMID 12427015, 12964882, 16298345, 8663314, 9790730, 10699158, 10477718, 10498628, 9334377, 9468473, 22633458, 16467191, 23597562, 20219869]
CCL3L1 (C-C motif chemokine 3-like 1) activates CCR5 [BioGRID, CellCall, CellTalkDB, Cellinker, Fantom5, HINT, HPRD, ICELLNET, KEGG, Ramilowski2015, SPIKE, STRING, Wang, connectomeDB2020, iTALK; PMID 10364178, 10477718, 11170631, 11700073, 11734558, 12964882, 16298345, 9790730, 11449371, 22633458, 11]
CCL11 (Eotaxin) activates CCR5 [CellCall, CellTalkDB, DIP, DLRP, Fantom5, Guide2Pharma, HINT, HPRD, ICELLNET, InnateDB, Ramilowski2015, STRING, Wang, connectomeDB2020, iTALK, scConnect; PMID 10477710, 10477718, 11264152, 12964882, 16298345, 9468473, 9790730, 10699158, 22633458]
CCL7 (C-C motif chemokine 7) inhibits (majority of sources) or activates CCR5 [CellCall, CellPhoneDB, CellTalkDB, DIP, DLRP, Fantom5, Guide2Pharma, HPRD, ICELLNET, InnateDB, Ramilowski2015, Wang, connectomeDB2020, iTALK, scConnect; PMID 10477710, 10477718, 11264152, 12964882, 16298345, 9468473, 9790730, 22633458, 10699158]
CCL8 (C-C motif chemokine 8) activates CCR5 [CellCall, CellPhoneDB, CellTalkDB, DIP, DLRP, Fantom5, Guide2Pharma, HINT, HPMR, HPRD, ICELLNET, InnateDB, KEGG, Ramilowski2015, SPIKE, Wang, connectomeDB2020, iTALK, scConnect; PMID 10477710, 10477718, 11264152, 12964882, 16298345, 9468473, 9790730, 22633458, 10699158]
CCL13 (C-C motif chemokine 13) activates CCR5 [CellCall, CellTalkDB, DIP, DLRP, Fantom5, Guide2Pharma, HPRD, InnateDB, Ramilowski2015, Wang, connectomeDB2020, iTALK, scConnect; PMID 10477710, 10477718, 11264152, 12964882, 16298345, 9468473, 9790730, 105]
CXCR4 (C-X-C chemokine receptor type 4) acts on CCR5 [Cellinker, DIP, HINT, HPRD, InnateDB, IntAct, Lit-BM-17, SPIKE; PMID 29637711, 18632580, 12429730, 15660419, 18923649, 19758998, 17145710]
GRK3 (G protein-coupled receptor kinase 3) inhibits (majority of sources) or activates CCR5 [HPRD, PhosphoPoint, PhosphoSite, SIGNOR, Wang, iPTMnet, phosphoELM; PMID 10085131, 12403770, 11782464, 12065593, 18753410, 21148810, 25923671]
CCL4L1 (C-C motif chemokine 4-like) activates CCR5 [CellCall, KEGG, Ramilowski2015, Wang, connectomeDB2020; PMID 12427015, 12964882, 16298345, 8663314, 9790730, 15240137]
CCL14 (C-C motif chemokine 14) activates CCR5 [CellCall, CellTalkDB, Fantom5, Guide2Pharma, HPMR, HPRD, ICELLNET, Ramilowski2015, Wang, connectomeDB2020, iTALK, scConnect; PMID 11085751, 12964882, 16298345, 20483925, 22633458]
CD4 (T-cell surface glycoprotein CD4) activates CCR5 [Cellinker, HINT, HPRD, IntAct, SPIKE, Wang; PMID 29637711, 10816381, 15660419, 30542158, 17145710]
CCL2 (C-C motif chemokine 2) activates CCR5 [CellCall, CellTalkDB, DIP, Fantom5, Guide2Pharma, HPRD, InnateDB, Ramilowski2015, Wang, connectomeDB2020, iTALK, scConnect; PMID 1629834510477710, 16298345, 10477718, 1]
CCL26 (C-C motif chemokine 26) activates CCR5 [CellCall, Cellinker, ICELLNET, InnateDB, Wang; PMID 29637711, 15039444, 22633458]
CCL16 (C-C motif chemokine 16) activates CCR5 [CellCall, CellTalkDB, Fantom5, Guide2Pharma, HPRD, ICELLNET, InnateDB, Ramilowski2015, Wang, connectomeDB2020, iTALK, scConnect; PMID 11470772, 22633458]
CXCL11 (C-X-C motif chemokine 11) activates CCR5 [ICELLNET, Wang; PMID 15178708, 22633458]
ACKR1 (Atypical chemokine receptor 1) acts on CCR5 [Cellinker; PMID 29637711]
CCL18 (C-C motif chemokine 18) activates CCR5 [SPIKE, Wang; PMID 17145710]
GNAI2 (Guanine nucleotide-binding protein G(i) subunit alpha-2) acts on CCR5 [CellTalkDB, Cellinker, Fantom5, HPRD, Ramilowski2015, connectomeDB2020, iTALK; PMID 15251452]
GRK2 (G protein-coupled receptor kinase 2) activates CCR5 [HPRD, PhosphoPoint, PhosphoSite, Wang, dbPTM, phosphoELM; PMID 10085131]
IL16 (Pro-interleukin-16) acts on CCR5 [CellTalkDB, Fantom5, STRING, iTALK; PMID 32196115]
JAK1 (Tyrosine-protein kinase JAK1) acts on CCR5 [HPRD, PhosphoPoint; PMID 10037796]
JAK2 (Tyrosine-protein kinase JAK2) activates CCR5 [HPRD, PhosphoPoint, Wang; PMID 11591716]
LCK (Tyrosine-protein kinase Lck) acts on CCR5 [HPRD, PhosphoPoint; PMID 11591716]
ORM1 (Alpha-1-acid glycoprotein 1) acts on CCR5 [CellTalkDB, Cellinker, Fantom5, HPRD, Ramilowski2015, connectomeDB2020, iTALK; PMID 11336643]
PTK2 (Focal adhesion kinase 1) acts on CCR5 [HPRD, PhosphoPoint; PMID 10384144]
PTK2B (Protein-tyrosine kinase 2-beta) acts on CCR5 [HPRD, PhosphoPoint; PMID 9446638]
S100A4 (Protein S100-A4) acts on CCR5 [CellTalkDB; PMID 30713770]
TXK (Tyrosine-protein kinase TXK) acts on CCR5 [HPRD, PhosphoPoint; PMID 11859127]
Signalling regulators without a cited paper, each activates CCR5: APLP2, APP, CCL1, CCL15, CCL19, CCL20, CCL21, CCL22, CCL23, CCL24, CCL25, CCL27, CCL28, CTLA4, CX3CL1, CXCL1, CXCL10, CXCL12, CXCL13, CXCL14, CXCL16, CXCL2, CXCL3, CXCL5, CXCL6, CXCL8, CXCL9, FPR2, IFNA1, IL12A, IL12B, IL12RB1, IL12RB2, IL18, IL18R1, IL18RAP, IL2, JUN, PF4, PF4V1, PLD1, PPBP, TGFB1, TYK2, XCL1, XCL2 [Wang]; CCL17 [CellCall, Wang]; CERS1 [KEGG]; GRK1, GRK4, GRK5, GRK6, GRK7 [HPRD, PhosphoSite, Wang, phosphoELM]; INPP5J, PELP1 [Cui2007, Wang]
Signalling regulators without a cited paper, each acts on CCR5: L0R4T6 [iPTMnet]; MKNK2 [HPRD, PhosphoSite, phosphoELM]
NFKB1 (Nuclear factor NF-kappa-B p105 subunit) induces transcription of CCR5 [TRRUST, DoRothEA confidence D; PMID 12745546, 19469019, 9840284]
RELA (Transcription factor p65) induces transcription of CCR5 [ExTRI, RegNetwork, TRED, TRRUST, DoRothEA confidence A; PMID 12745546, 19469019, 9840284]
CREB1 (Cyclic AMP-responsive element-binding protein 1) induces transcription of CCR5 [ExTRI, NTNU.Curated; PMID 18511806, 24832521]
YY1 (Transcriptional repressor protein YY1) represses transcription of CCR5 [ExTRI, GEREDB, NTNU.Curated, TRRUST, DoRothEA confidence D; PMID 12571248, 15737629]
EGR1 (Early growth response protein 1) induces transcription of CCR5 [ExTRI, NTNU.Curated; PMID 15569263]
FOSB+JUN complex induces transcription of CCR5 [ExTRI, NTNU.Curated; PMID 15743889]
FOSB+JUNB complex induces transcription of CCR5 [ExTRI, NTNU.Curated; PMID 15743889]
FOSB+JUND complex induces transcription of CCR5 [ExTRI, NTNU.Curated; PMID 15743889]
FOSL1+JUN complex induces transcription of CCR5 [ExTRI, NTNU.Curated; PMID 15743889]
FOSL1+JUNB complex induces transcription of CCR5 [ExTRI, NTNU.Curated; PMID 15743889]
FOSL1+JUND complex induces transcription of CCR5 [ExTRI, NTNU.Curated; PMID 15743889]
FOSL2+JUN complex induces transcription of CCR5 [ExTRI, NTNU.Curated; PMID 15743889]
FOSL2+JUNB complex induces transcription of CCR5 [ExTRI, NTNU.Curated; PMID 15743889]
FOSL2+JUND complex induces transcription of CCR5 [ExTRI, NTNU.Curated; PMID 15743889]
FOS+JUN complex induces transcription of CCR5 [ExTRI, NTNU.Curated; PMID 15743889]
FOS+JUNB complex induces transcription of CCR5 [ExTRI, NTNU.Curated; PMID 15743889]
FOS+JUND complex induces transcription of CCR5 [ExTRI, NTNU.Curated; PMID 15743889]
FOXP3 (Forkhead box protein P3) regulates transcription of CCR5 [HTRIdb; PMID 20554955]
JUN complex induces transcription of CCR5 [ExTRI, NTNU.Curated; PMID 15743889]
JUN (Transcription factor Jun) induces transcription of CCR5 [NTNU.Curated, RegNetwork, TRED, DoRothEA confidence D; PMID 15743889]
JUNB complex induces transcription of CCR5 [ExTRI, NTNU.Curated; PMID 15743889]
JUNB+JUND complex induces transcription of CCR5 [ExTRI, NTNU.Curated; PMID 15743889]
JUND complex induces transcription of CCR5 [ExTRI, NTNU.Curated; PMID 15743889]
JUN+JUNB complex induces transcription of CCR5 [ExTRI, NTNU.Curated; PMID 15743889]
JUN+JUND complex induces transcription of CCR5 [ExTRI, NTNU.Curated; PMID 15743889]
KLF2 (Krueppel-like factor 2) induces transcription of CCR5 [ExTRI, TRRUST, DoRothEA confidence D; PMID 22988032]
NR3C2 (Mineralocorticoid receptor) induces transcription of CCR5 [TRRUST, DoRothEA confidence D; PMID 11751947]
Transcription factors without a cited paper, each regulates transcription of CCR5: STAT1 [ARACNe-GTEx, PAZAR, RegNetwork, TRED, DoRothEA confidence A]
Phosphorylation at Ser336 by GRK3 [HPRD, KEA, PhosphoSite, SIGNOR, phosphoELM; PMID 10085131, 12403770]; GRK2 [HPRD, PhosphoSite, dbPTM, phosphoELM; PMID 10085131]; GRK4 [HPRD, PhosphoSite, phosphoELM]; GRK5 [HPRD, PhosphoSite, phosphoELM]; GRK6 [HPRD, PhosphoSite, phosphoELM]; GRK1 [HPRD, PhosphoSite, phosphoELM]; GRK7 [HPRD, PhosphoSite, phosphoELM]; MKNK2 [HPRD, PhosphoSite, phosphoELM]
Phosphorylation at Ser337 by GRK3 [HPRD, KEA, PhosphoSite, SIGNOR, phosphoELM; PMID 10085131]; GRK2 [HPRD, PhosphoSite, dbPTM, phosphoELM; PMID 10085131]; GRK4 [HPRD, PhosphoSite, phosphoELM]; GRK5 [HPRD, PhosphoSite, phosphoELM]; GRK6 [HPRD, PhosphoSite, phosphoELM]; GRK1 [HPRD, PhosphoSite, phosphoELM]; GRK7 [HPRD, PhosphoSite, phosphoELM]; MKNK2 [HPRD, PhosphoSite, phosphoELM]
Phosphorylation at Ser342 by GRK3 [HPRD, KEA, PhosphoSite, SIGNOR, phosphoELM; PMID 10085131]; GRK2 [HPRD, PhosphoSite, dbPTM, phosphoELM; PMID 10085131]; GRK4 [HPRD, PhosphoSite, phosphoELM]; GRK5 [HPRD, PhosphoSite, phosphoELM]; GRK6 [HPRD, PhosphoSite, phosphoELM]; GRK1 [HPRD, PhosphoSite, phosphoELM]; GRK7 [HPRD, PhosphoSite, phosphoELM]; MKNK2 [HPRD, PhosphoSite, phosphoELM]
Phosphorylation at Ser349 by GRK3 [HPRD, KEA, PhosphoSite, SIGNOR, phosphoELM; PMID 10085131]; GRK2 [HPRD, PhosphoSite, phosphoELM]; GRK4 [HPRD, PhosphoSite, phosphoELM]; GRK5 [HPRD, PhosphoSite, phosphoELM]; GRK6 [HPRD, PhosphoSite, phosphoELM]; GRK1 [HPRD, PhosphoSite, phosphoELM]; GRK7 [HPRD, PhosphoSite, phosphoELM]; MKNK2 [HPRD, PhosphoSite, phosphoELM]
Binding partners, no direction known: ARL6IP5 [HPRD, SPIKE; PMID 15757671]; ARRB1 [HINT, HPRD, Wang; PMID 12065593, 37244255]; CCR2 [HPRD, InnateDB; PMID 11350939, 16467191, 19758998]; CCR5 [DIP, HINT, HPRD, InnateDB, IntAct; PMID 18632580, 12065593, 12176010, 18230715, 23121557, 19758998]; GNB1 [HINT, Wang; PMID 34230484]; PRAF2 [HPRD, SPIKE; PMID 15757671]; PSMA5 [HPRD, Lit-BM-17; PMID 11877445]

Intercellular roles and location: adhesion, cell adhesion, cell surface, extracellular, intracellular, plasma membrane, plasma membrane transmembrane, receptor, transmembrane
SIGNOR pathways: Chemokines PDAC
SignaLink pathways: Innate immune pathways; T-cell receptor